CAMTA1: pathway-derived functional interactions
Reactome functional interaction network. Organism: Homo sapiens.

- CAMTA1 is acted on by [expression control] FOS, NFYA, NFYB, SP1, SP2.